Ldo proteins and lipid droplets
Organism: Saccharomyces cerevisiae S288C
Type: Gene Ontology causal activity model
Gene products: CPX-3342, LDO16, LDO45, VAC8

Activities:
1. protein-containing complex binding, enabled by LDO16 [direct assay: PMID 29187528]
   input: CPX-3342 [PMID 29187528]
   occurs in: lipid droplet [PMID 29187528]
   part of: lipid droplet organization (part of lipophagy) [PMID 29187528]

2. protein-containing complex binding, enabled by LDO45 [direct assay: PMID 29187528]
   input: CPX-3342 [PMID 29187528]
   occurs in: lipid droplet [PMID 29187528]
   part of: lipid droplet organization (part of lipophagy) [PMID 29187528]

3. activity of VAC8 [mutant phenotype: PMID 38354739]
   part of: lipophagy [PMID 38354739]